Caption: Schematic overview of the relevant pathways for flavin production. (Pathways) PP pathway, the pentose phosphate pathway; TCA, the tricarboxylic acid cycle; EMP, the Embden–Meyerhof pathway/glycolysis; ED, the Entner–Doudoroff pathway. (Metabolites) G6P, Glucose-6-phosphate; GAP, Glyceraldehyde 3-phosphate; 3GP, Glycerate 3-phosphate; PYR, Pyruvate; OAA, Oxaloacetate; 6-Pgdl, 6-Phospho-d-glucono-1,5-lactone; Gluconate-6P, 6-Phospho-d-gluconate; PRPP, Phosphoribosylpyrophosphate; Ru5P, Ribulose 5-phosphate; GTP, Guanosine 5′-triphosphate; Gly, Glycine; GTP, guanosine 5′-triphosphate; DHPB, L-3,4-Dihydroxybutan-2-one 4-phosphate; DARPP, 2,5-Diamino-6-(1-d-ribosylamino)pyrimidin-4(3H)-one 5′-phosphate; AFAPP, 2-Amino-5-formylamino-6-(5-phospho-d-ribosylamino)pyrimidin-4(3H)-one; DArPP, 2,5-Diamino-6-(1-d-ribitylamino)pyrimidin-4(3H)-one 5′-phosphate; ARPP, 5-Amino-6-(ribosylamino)-2,4-(1H,3H)-pyrimidinedione 5′-phosphate; ArPP, 5-Amino-2,6-dioxy-4-(5′-phospho-d-ribitylamino)pyrimidine; ArP, 5-Amino-6-(1-d-ribitylamino)uracil; DrL, 6,7-Dimethyl-8-(D-ribityl)lumazine; RF, Riboflavin; FMN, Flavin mononucleotide; FAD, Flavin adenine dinucleotide; (Enzymes that catalyze the Reactions) I, GTP cyclohydrolase II, (EC: 3.5.4.25); ①, GTP cyclohydrolase IIa, (EC: 3.5.4.29); ②, AFAPP deformylase (EC: 3.5.1.102); II & III, deaminase (EC: 3.5.4.26) & reductase (EC: 1.1.1.193); ③ & ④, reductase (EC: 1.1.1.302) & deaminase (EC: 5.4.99.28); IV, 5-amino-6-(5-phospho-d-ribitylamino)uracil phosphatase (EC: 3.1.3.104); V, DHPB synthase (EC: 4.1.99.12); VI, 6,7-dimethyl-8-ribityllumazine synthase (EC: 2.5.1.78); VII, RF synthase (EC: 2.5.1.9) VIII, RF kinase; IX, FMN adenylyltransferase/FAD synthetase
Paper: Production of riboflavin and related cofactors by biotechnological processes. Shuang Liu, et al. Microb Cell Fact. 2020;19:31. PMC7017516, F2
Pathway figure: The relevant pathways for flavin production
